Acetylcysteine (part 1 of 10)
Rattus norvegicus, Comparative Toxicogenomics Database, MeSH D000111

Acetylcysteine results in decreased expression of protein:
- Ccnd1, Col1a1, Tgfbr1, Tgfbr2 (PMID 17602960)
- Ncf1, Ncf2, Ncf4, Rac1 (PMID 21195169)
- Atf4, Ddit3, Hspa5 (PMID 27484784)
- Mstn (PMID 16968467)
- Th (PMID 25891525)
- Tnf (PMID 29426002)
- Tp53 (PMID 23183129)

Acetylcysteine results in increased expression of mRNA:
- Bad, Bax, Faslg, Gadd45a (PMID 26332274)
- Apoe, Tet1, Timp3 (PMID 33188856)
- Nfe2l2, Nqo1 (PMID 30633982)
- Fas (PMID 9227460)
- Hmox1 (PMID 12420312)
- Mir143 (PMID 37597758)
- Pparg (PMID 17602960)

Acetylcysteine results in increased expression of protein:
- Aqp2, Kl, Slc12a1, Slc14a2 (PMID 23183129)
- Cdkn1a, Cdkn1b, Pparg (PMID 17602960)
- Hmox1, Lhb, Nqo1 (PMID 30633982)
- Chat (PMID 25891525)
- Nos3 (PMID 17321519)

Acetylcysteine results in decreased expression of mRNA:
- Col1a1, Tgfbr1, Tgfbr2 (PMID 17602960)
- Apex2, Cdkn1a (PMID 26332274)
- Gapdh (PMID 11108245)
- Icam1 (PMID 17416599)
- Mstn (PMID 16968467)
- Mt2 (PMID 33188856)
- Sod1 (PMID 21888768)

Acetylcysteine results in decreased activity of protein:
- Mmp2, Mmp9 (PMID 15451797)
- Casp3 (PMID 21242791)

Acetylcysteine results in increased activity of protein:
- G6pd, Pgd (PMID 3099627)
- Sod1 (PMID 19264484)

Acetylcysteine results in increased phosphorylation of protein:
- Mapk1, Mapk3 (PMID 16983658)

Acetylcysteine results in decreased secretion of protein:
- Ckm (PMID 21912612)

Acetylcysteine results in decreased expression of protein modified form:
- Eif2ak3 (PMID 27484784)

Acetylcysteine affects the localization of protein:
- Nfe2l2 (PMID 30633982)

Acetylcysteine results in decreased phosphorylation of protein:
- Rela (PMID 29087013)

Interactions in context:
- Acetylcysteine inhibits the reaction [[indole-3-carbinol co-treated with Diethylnitrosamine] results in increased expression of A1BG mRNA] (PMID 22129741)
- [indole-3-carbinol co-treated with Diethylnitrosamine co-treated with Acetylcysteine] results in decreased expression of A1BG mRNA (PMID 22129741)
- Acetylcysteine inhibits the reaction [Cadmium Chloride results in increased expression of ABCB1] (PMID 10636889)
- Acetylcysteine inhibits the reaction [Particulate Matter results in increased expression of and results in increased activity of ABCB1 protein] (PMID 18474546)
- Acetylcysteine inhibits the reaction [Vehicle Emissions results in increased expression of and results in increased activity of ABCB1 protein] (PMID 18474546)
- Acetylcysteine inhibits the reaction [tert-Butylhydroperoxide affects the localization of ABCC2 protein] (PMID 34303734)
- Acetylcysteine inhibits the reaction [[indole-3-carbinol co-treated with Diethylnitrosamine] results in increased expression of ABCG4 mRNA] (PMID 22129741)
- [indole-3-carbinol co-treated with Diethylnitrosamine co-treated with Acetylcysteine] results in decreased expression of ABCG4 mRNA (PMID 22129741)
- Acetylcysteine inhibits the reaction [Cadmium results in decreased activity of ACHE protein] (PMID 20399762)
- Acetylcysteine inhibits the reaction [chlorpyrifos-methyl results in decreased activity of ACHE protein] (PMID 34425170)
- Acetylcysteine inhibits the reaction [Chlorpyrifos results in decreased activity of ACHE protein] (PMID 34425170)
- Acetylcysteine inhibits the reaction [Dimethoate results in decreased activity of ACHE protein] (PMID 26769589)
- Acetylcysteine inhibits the reaction [Fenitrothion results in decreased activity of ACHE protein] (PMID 30639957)
- Acetylcysteine inhibits the reaction [Fenitrothion results in decreased expression of ACHE protein] (PMID 31173782)
- [Zinc co-treated with Selenium co-treated with Acetylcysteine] inhibits the reaction [dimethyl mercury results in decreased activity of ACHE protein] (PMID 20688495)
- [indole-3-carbinol co-treated with Diethylnitrosamine co-treated with Acetylcysteine] results in decreased expression of ACOT5 mRNA (PMID 22129741)
- [indole-3-carbinol co-treated with Diethylnitrosamine co-treated with Acetylcysteine] results in decreased expression of ACP3 mRNA (PMID 22129741)
- Acetylcysteine inhibits the reaction [[indole-3-carbinol co-treated with Diethylnitrosamine] results in increased expression of ACSM5 mRNA] (PMID 22129741)
- [indole-3-carbinol co-treated with Diethylnitrosamine co-treated with Acetylcysteine] results in decreased expression of ACSM5 mRNA (PMID 22129741)
- [indole-3-carbinol co-treated with Diethylnitrosamine co-treated with Acetylcysteine] results in decreased expression of ACSS1 mRNA (PMID 22129741)
- Acetylcysteine inhibits the reaction [Cadmium Chloride results in increased expression of ACTA2 mRNA] (PMID 36493885)
- [indole-3-carbinol co-treated with Diethylnitrosamine co-treated with Acetylcysteine] results in decreased expression of ADGRB2 mRNA (PMID 22129741)
- [indole-3-carbinol co-treated with Diethylnitrosamine co-treated with Acetylcysteine] results in decreased expression of ADGRB3 mRNA (PMID 22129741)
- Acetylcysteine inhibits the reaction [Ethanol results in increased expression of ADH1 mRNA] (PMID 20705415)
- Acetylcysteine inhibits the reaction [Palmitates results in decreased expression of ADIPOQ mRNA] (PMID 17471172)
- Acetylcysteine inhibits the reaction [Palmitates results in decreased expression of ADIPOQ protein] (PMID 17471172)
- Acetylcysteine inhibits the reaction [Streptozocin results in decreased expression of ADIPOQ mRNA] (PMID 21912612)
- Acetylcysteine inhibits the reaction [Streptozocin results in decreased expression of ADIPOQ protein] (PMID 21912612)
- Allopurinol promotes the reaction [Acetylcysteine inhibits the reaction [Streptozocin results in decreased expression of ADIPOQ mRNA]] (PMID 21912612)
- Allopurinol promotes the reaction [Acetylcysteine inhibits the reaction [Streptozocin results in decreased expression of ADIPOQ protein]] (PMID 21912612)
- Acetylcysteine inhibits the reaction [Streptozocin results in decreased expression of ADIPOR2 protein] (PMID 21912612)
- Allopurinol promotes the reaction [Acetylcysteine inhibits the reaction [Streptozocin results in decreased expression of ADIPOR2 protein]] (PMID 21912612)
- Acetylcysteine inhibits the reaction [AGT protein results in increased phosphorylation of and results in increased activity of EGFR protein] (PMID 15849355)
- Acetylcysteine inhibits the reaction [bisphenol A affects the localization of AIFM1 protein] (PMID 27189055)
- Acetylcysteine inhibits the reaction [arsenite results in increased expression of AKR1B8 protein] (PMID 15175009)
- Acetylcysteine inhibits the reaction [4-nonylphenol results in decreased phosphorylation of AKT1 protein] (PMID 26804764)
- Acetylcysteine inhibits the reaction [[Cadmium Chloride results in increased abundance of Cadmium] which results in increased phosphorylation of AKT1 protein] (PMID 30794693)
- Acetylcysteine inhibits the reaction [Cadmium Chloride results in increased phosphorylation of AKT1 protein] (PMID 21195169)
- Acetylcysteine inhibits the reaction [Cadmium results in increased phosphorylation of AKT1 protein] (PMID 27658547)
- Acetylcysteine inhibits the reaction [Glucose results in decreased phosphorylation of AKT1 protein] (PMID 25471227)
- Acetylcysteine inhibits the reaction [Glucose results in increased phosphorylation of AKT1 protein] (PMID 23159718)
- Acetylcysteine inhibits the reaction [Zinc results in increased phosphorylation of AKT1 protein] (PMID 22427991)
- Acetylcysteine inhibits the reaction [[Cadmium Chloride results in increased abundance of Cadmium] which results in increased phosphorylation of AKT2 protein] (PMID 30794693)
- Acetylcysteine inhibits the reaction [[Cadmium Chloride results in increased abundance of Cadmium] which results in increased phosphorylation of AKT3 protein] (PMID 30794693)
- Acetylcysteine promotes the reaction [Zinc Sulfate inhibits the reaction [sodium arsenite results in decreased activity of ALAD protein]] (PMID 16959597)
- Acetylcysteine inhibits the reaction [Acetaminophen results in decreased expression of ALB protein] (PMID 20804811)
- Acetylcysteine inhibits the reaction [ALB protein modified form results in decreased expression of MFN2 protein] (PMID 27997345)
- Acetylcysteine inhibits the reaction [ALB protein modified form results in increased abundance of Hydrogen Peroxide] (PMID 27997345)
- Acetylcysteine inhibits the reaction [Mercuric Chloride results in decreased expression of ALB protein] (PMID 24485406)
- Acetylcysteine inhibits the reaction [Mustard Gas results in increased expression of ALB protein] (PMID 11428623)
- Acetylcysteine promotes the reaction [Selenium inhibits the reaction [Mercuric Chloride results in decreased expression of ALB protein]] (PMID 24485406)
- Selenium promotes the reaction [Acetylcysteine inhibits the reaction [Mercuric Chloride results in decreased expression of ALB protein]] (PMID 24485406)
- [indole-3-carbinol co-treated with Diethylnitrosamine co-treated with Acetylcysteine] results in decreased expression of ANGPTL4 mRNA (PMID 22129741)
- [indole-3-carbinol co-treated with Diethylnitrosamine co-treated with Acetylcysteine] results in decreased expression of ANKRD29 mRNA (PMID 22129741)
- Acetylcysteine inhibits the reaction [Methotrexate results in increased activity of AOC1 protein] (PMID 20885979)
- Acetylcysteine inhibits the reaction [Cholesterol analog results in increased expression of APAF1 mRNA] (PMID 19477266)
- Acetylcysteine inhibits the reaction [tert-Butylhydroperoxide results in increased expression of APAF1 protein] (PMID 15877105)
- Acetylcysteine inhibits the reaction [Acrylonitrile results in increased expression of APEX2 mRNA] (PMID 26332274)
- [indole-3-carbinol co-treated with Diethylnitrosamine co-treated with Acetylcysteine] results in decreased expression of APH1B mRNA (PMID 22129741)
- Acetylcysteine inhibits the reaction [[[Cadmium Chloride results in increased abundance of Cadmium] which co-treated with hydroquinone] results in decreased expression of APOE mRNA] (PMID 33188856)
- Acetylcysteine inhibits the reaction [[Cadmium Chloride results in increased abundance of Cadmium] which results in decreased expression of APOE mRNA] (PMID 33188856)
- Acetylcysteine inhibits the reaction [hydroquinone results in decreased expression of APOE mRNA] (PMID 33188856)
- [indole-3-carbinol co-treated with Diethylnitrosamine co-treated with Acetylcysteine] results in decreased expression of ARL13A mRNA (PMID 22129741)
- [indole-3-carbinol co-treated with Diethylnitrosamine co-treated with Acetylcysteine] results in decreased expression of ARRDC3 mRNA (PMID 22129741)
- [indole-3-carbinol co-treated with Diethylnitrosamine co-treated with Acetylcysteine] results in decreased expression of ASNS mRNA (PMID 22129741)
- [indole-3-carbinol co-treated with Diethylnitrosamine co-treated with Acetylcysteine] results in decreased expression of ASTL mRNA (PMID 22129741)
- [Acetylcysteine co-treated with Trichloroethylene] results in increased expression of ATF4 mRNA (PMID 36396003)
- Acetylcysteine inhibits the reaction [4-hydroxy-2-nonenal results in increased expression of ATF4 protein] (PMID 24291486)
- Acetylcysteine inhibits the reaction [tetrachlorobenzoquinone results in increased expression of ATF4 protein] (PMID 27484784)
- Acetylcysteine inhibits the reaction [4-hydroxy-2-nonenal results in increased expression of ATF6 protein modified form] (PMID 24291486)
- Acetylcysteine inhibits the reaction [arsenite results in increased expression of ATF6 protein] (PMID 18077580)
- Acetylcysteine inhibits the reaction [gadolinium chloride results in increased expression of ATF6 protein] (PMID 21198628)
- Acetylcysteine affects the reaction [yttrium chloride affects the expression of ATM protein] (PMID 35088107)
- Acetylcysteine inhibits the reaction [Cadmium Chloride results in decreased expression of ATP1A1 protein] (PMID 10506578)
- Acetylcysteine inhibits the reaction [Doxorubicin results in decreased expression of ATP2A2 mRNA] (PMID 10625299)
- Acetylcysteine inhibits the reaction [Hydrogen Peroxide results in decreased expression of ATP2A2 protein] (PMID 17005195)
- Acetylcysteine inhibits the reaction [Cadmium Chloride results in decreased expression of ATP5F1A mRNA] (PMID 36493885)
- Acetylcysteine inhibits the reaction [Hydrogen Peroxide results in decreased expression of ATP6 mRNA] (PMID 30104959)
- [indole-3-carbinol co-treated with Diethylnitrosamine co-treated with Acetylcysteine] results in decreased expression of ATP6V0D2 mRNA (PMID 22129741)
- Acetylcysteine inhibits the reaction [sodium bisulfite results in decreased expression of ATP8 mRNA] (PMID 26980303)
- [indole-3-carbinol co-treated with Diethylnitrosamine co-treated with Acetylcysteine] results in decreased expression of B3GALT5 mRNA (PMID 22129741)
- [indole-3-carbinol co-treated with Diethylnitrosamine co-treated with Acetylcysteine] results in decreased expression of B3GNT9 mRNA (PMID 22129741)
- Acetylcysteine inhibits the reaction [[Copper co-treated with pyrrolidine dithiocarbamic acid] results in increased expression of BAK1 mRNA] (PMID 22085843)
- Acetylcysteine inhibits the reaction [[Copper co-treated with pyrrolidine dithiocarbamic acid] results in increased expression of BAK1 protein] (PMID 22085843)
- Acetylcysteine inhibits the reaction [nickel sulfate results in increased expression of BAK1 mRNA] (PMID 28296042)
- Acetylcysteine inhibits the reaction [nickel sulfate results in increased expression of BAK1 protein] (PMID 28296042)
- [indole-3-carbinol co-treated with Diethylnitrosamine co-treated with Acetylcysteine] results in decreased expression of BARX2 mRNA (PMID 22129741)
- Acetylcysteine affects the reaction [lead acetate results in increased expression of BAX protein] (PMID 26797587)
- Acetylcysteine inhibits the reaction [4-nonylphenol results in increased expression of BAX protein] (PMID 26804764)
- Acetylcysteine inhibits the reaction [7-ketocholesterol results in increased expression of BAX protein] (PMID 25845326)
- Acetylcysteine inhibits the reaction [bisphenol A results in increased expression of BAX protein] (PMID 27189055)
- Acetylcysteine inhibits the reaction [[Cadmium Chloride results in increased abundance of Cadmium] which results in increased expression of BAX protein] (PMID 33031904)
- Acetylcysteine inhibits the reaction [[Copper co-treated with pyrrolidine dithiocarbamic acid] results in increased expression of BAX mRNA] (PMID 22085843)
- Acetylcysteine inhibits the reaction [[Copper co-treated with pyrrolidine dithiocarbamic acid] results in increased expression of BAX protein] (PMID 22085843)
- Acetylcysteine inhibits the reaction [Doxorubicin results in increased expression of BAX protein] (PMID 29087013)
- Acetylcysteine inhibits the reaction [Fenitrothion results in increased expression of BAX mRNA] (PMID 31173782)
- Acetylcysteine inhibits the reaction [Glyphosate results in increased expression of BAX mRNA] (PMID 33797725)
- Acetylcysteine inhibits the reaction [Hydrogen Peroxide affects the localization of BAX protein] (PMID 30104959)
- Acetylcysteine inhibits the reaction [Potassium Dichromate results in increased expression of BAX mRNA] (PMID 18547707)
- Acetylcysteine inhibits the reaction [[sodium arsenite results in increased abundance of Arsenic] which results in increased expression of BAX mRNA] (PMID 32402895)
- Acetylcysteine inhibits the reaction [4-hydroxy-2-nonenal results in increased expression of BBC3 mRNA] (PMID 24291486)
- [indole-3-carbinol co-treated with Diethylnitrosamine co-treated with Acetylcysteine] results in decreased expression of BCAS1 mRNA (PMID 22129741)
- Acetylcysteine inhibits the reaction [chlorpyrifos-methyl results in decreased activity of BCHE protein] (PMID 34425170)
- Acetylcysteine inhibits the reaction [Chlorpyrifos results in decreased activity of BCHE protein] (PMID 34425170)
- Acetylcysteine inhibits the reaction [7-ketocholesterol results in decreased expression of BCL2 protein] (PMID 25845326)
- Acetylcysteine inhibits the reaction [arsenite results in increased expression of BCL2 protein] (PMID 18077580)
- Acetylcysteine inhibits the reaction [[Copper co-treated with pyrrolidine dithiocarbamic acid] results in decreased expression of BCL2 mRNA] (PMID 22085843)
- Acetylcysteine inhibits the reaction [[Copper co-treated with pyrrolidine dithiocarbamic acid] results in decreased expression of BCL2 protein] (PMID 22085843)
- Acetylcysteine inhibits the reaction [Fenitrothion results in decreased expression of BCL2 mRNA] (PMID 31173782)
- Acetylcysteine inhibits the reaction [Hydrogen Peroxide results in decreased expression of BCL2 protein] (PMID 30104959)
- Acetylcysteine inhibits the reaction [Norepinephrine results in decreased expression of BCL2 protein] (PMID 17041759)
- Acetylcysteine inhibits the reaction [[sodium arsenite results in increased abundance of Arsenic] which results in decreased expression of BCL2 mRNA] (PMID 32402895)
- Acetylcysteine inhibits the reaction [tributyltin results in decreased expression of BCL2 protein] (PMID 26079211)
- Acetylcysteine inhibits the reaction [Carboplatin results in decreased expression of BCL2L1 protein] (PMID 18483861)
- Acetylcysteine inhibits the reaction [[Copper co-treated with pyrrolidine dithiocarbamic acid] results in decreased expression of BCL2L1 protein] (PMID 22085843)
- [indole-3-carbinol co-treated with Diethylnitrosamine co-treated with Acetylcysteine] results in decreased expression of BCL6 mRNA (PMID 22129741)
- Acetylcysteine inhibits the reaction [Capsaicin results in increased expression of BDKRB1 mRNA] (PMID 22264228)
- Acetylcysteine inhibits the reaction [[nonylphenol co-treated with octylphenol] results in decreased phosphorylation of BDNF protein] (PMID 38642822)
- Acetylcysteine inhibits the reaction [4-nonylphenol results in increased expression of BECN1 protein] (PMID 26804764)
- Acetylcysteine inhibits the reaction [decamethrin results in increased expression of BECN1 protein] (PMID 26588882)
- Acetylcysteine inhibits the reaction [7-ketocholesterol results in decreased expression of BID protein] (PMID 25845326)
- [indole-3-carbinol co-treated with Diethylnitrosamine co-treated with Acetylcysteine] results in decreased expression of BMAL1 mRNA (PMID 22129741)
- [indole-3-carbinol co-treated with Diethylnitrosamine co-treated with Acetylcysteine] results in decreased expression of BMP5 mRNA (PMID 22129741)
- [Ethanol co-treated with Dietary Fats co-treated with Acetylcysteine] results in increased expression of BMP7 mRNA (PMID 21051528)
- [Acetylcysteine co-treated with Atorvastatin] inhibits the reaction [sodium arsenite results in increased activity of C3 protein modified form] (PMID 20946910)
- Acetylcysteine inhibits the reaction [Isoproterenol results in increased expression of C3 protein] (PMID 32924446)
- Acetylcysteine inhibits the reaction [Isoproterenol results in increased expression of C5 protein] (PMID 32924446)
- [indole-3-carbinol co-treated with Diethylnitrosamine co-treated with Acetylcysteine] results in decreased expression of CACNA1G mRNA (PMID 22129741)
- [Acetylcysteine co-treated with Cadmium] results in increased expression of CASP1 mRNA (PMID 34711021)
- Acetylcysteine inhibits the reaction [cadmium acetate results in increased cleavage of CASP1 protein] (PMID 36347317)
- Acetylcysteine inhibits the reaction [Ceruletide results in increased cleavage of CASP1 protein] (PMID 38462915)
- Acetylcysteine inhibits the reaction [nickel sulfate results in increased expression of CASP1 mRNA] (PMID 39515573)
- Acetylcysteine inhibits the reaction [nickel sulfate results in increased expression of CASP1 protein] (PMID 39515573)
- Acetylcysteine promotes the reaction [saikosaponin D inhibits the reaction [Ceruletide results in increased cleavage of CASP1 protein]] (PMID 38462915)
- Acetylcysteine inhibits the reaction [Arsenic Trioxide results in increased cleavage of CASP12 protein] (PMID 21145380)
- Acetylcysteine inhibits the reaction [arsenite results in increased activity of CASP12 protein] (PMID 18077580)
- Acetylcysteine inhibits the reaction [nickel sulfate results in increased expression of CASP12 mRNA] (PMID 28296042)
- Acetylcysteine inhibits the reaction [nickel sulfate results in increased expression of CASP12 protein] (PMID 28296042)
- Acetylcysteine inhibits the reaction [Tobacco Smoke Pollution results in increased expression of CASP14 protein] (PMID 16137721)
- Acetylcysteine inhibits the reaction [Norepinephrine results in increased activity of CASP2 protein] (PMID 15158148, 17041759)
- [Acetylcysteine co-treated with Atorvastatin] inhibits the reaction [sodium arsenite results in increased activity of CASP3 protein] (PMID 20946910)
- Acetylcysteine inhibits the reaction [2,4-Dichlorophenoxyacetic Acid results in increased activity of and results in increased cleavage of CASP3 protein] (PMID 39921193)
- Acetylcysteine inhibits the reaction [25-hydroxycholesterol results in increased activity of CASP3 protein] (PMID 25845326)
- Acetylcysteine inhibits the reaction [4-hydroxy-2-nonenal results in increased activity of CASP3 protein] (PMID 20114059, 24291486)
- Acetylcysteine inhibits the reaction [4-nonylphenol results in increased cleavage of CASP3 protein] (PMID 26804764)
- Acetylcysteine inhibits the reaction [7-ketocholesterol results in increased activity of CASP3 protein] (PMID 25845326)
- Acetylcysteine inhibits the reaction [Arsenic Trioxide results in increased activity of CASP3 protein] (PMID 21145380)
- Acetylcysteine inhibits the reaction [Arsenic Trioxide results in increased cleavage of CASP3 protein] (PMID 24634002)
- Acetylcysteine inhibits the reaction [arsenite results in decreased expression of CASP3 protein] (PMID 18077580)
- Acetylcysteine inhibits the reaction [bisphenol A results in increased cleavage of CASP3 protein] (PMID 30641872)
- Acetylcysteine inhibits the reaction [[Cadmium Chloride results in increased abundance of Cadmium] which results in increased cleavage of CASP3 protein] (PMID 33031904)
- Acetylcysteine inhibits the reaction [Cadmium Chloride results in increased activity of CASP3 protein] (PMID 19523979)
- Acetylcysteine inhibits the reaction [Cadmium Chloride results in increased cleavage of and results in increased activity of CASP3 protein] (PMID 18703135)
- Acetylcysteine inhibits the reaction [Cadmium Chloride results in increased cleavage of CASP3 protein] (PMID 23405080)
- Acetylcysteine inhibits the reaction [Cadmium Chloride results in increased expression of CASP3 protein] (PMID 36493885)
- Acetylcysteine inhibits the reaction [Cadmium results in increased expression of CASP3 mRNA] (PMID 34816377)
- Acetylcysteine inhibits the reaction [Carboplatin results in increased expression of CASP3 protein] (PMID 18483861)
- Acetylcysteine inhibits the reaction [Carmustine results in increased activity of and results in increased cleavage of CASP3 protein] (PMID 21600974)
- Acetylcysteine inhibits the reaction [Chlorpyrifos results in increased activity of CASP3 protein] (PMID 22714038)
- Acetylcysteine inhibits the reaction [Cholesterol analog results in increased expression of CASP3 mRNA] (PMID 19477266)
- Acetylcysteine inhibits the reaction [cobaltous chloride results in increased activity of CASP3 protein] (PMID 21804221)
- Acetylcysteine inhibits the reaction [cobaltous chloride results in increased cleavage of and results in increased activity of CASP3 protein] (PMID 21998720)
- Acetylcysteine inhibits the reaction [[Copper co-treated with pyrrolidine dithiocarbamic acid] results in increased activity of CASP3 protein] (PMID 22085843)
- Acetylcysteine inhibits the reaction [[Copper co-treated with pyrrolidine dithiocarbamic acid] results in increased cleavage of CASP3 protein] (PMID 22085843)
- Acetylcysteine inhibits the reaction [decamethrin results in increased cleavage of CASP3 protein] (PMID 26588882)
- Acetylcysteine inhibits the reaction [Diethylhexyl Phthalate results in increased expression of CASP3 mRNA] (PMID 31160972)
- Acetylcysteine inhibits the reaction [Diquat results in increased expression of CASP3 protein modified form] (PMID 29484840)
- Acetylcysteine inhibits the reaction [Doxorubicin results in increased cleavage of CASP3 protein] (PMID 37499777)
- Acetylcysteine inhibits the reaction [Doxorubicin results in increased expression of CASP3 protein modified form] (PMID 29087013)
- Acetylcysteine inhibits the reaction [Estradiol results in increased activity of CASP3 protein] (PMID 15545282)
- Acetylcysteine inhibits the reaction [Fenitrothion results in increased expression of CASP3 protein] (PMID 31173782)
- Acetylcysteine inhibits the reaction [Glucose results in increased activity of CASP3] (PMID 18791325)
- Acetylcysteine inhibits the reaction [Glyphosate results in increased expression of CASP3 protein] (PMID 33797725)
- Acetylcysteine inhibits the reaction [Hydrogen Peroxide results in increased activity of CASP3 protein] (PMID 15683462)
- Acetylcysteine inhibits the reaction [Isoproterenol results in increased expression of CASP3 protein] (PMID 32924446)
- Acetylcysteine inhibits the reaction [JP8 aviation fuel results in increased activity of CASP3 protein] (PMID 11969376)
- Acetylcysteine inhibits the reaction [Lead results in increased expression of CASP3 mRNA] (PMID 34816377)
- Acetylcysteine inhibits the reaction [Lipopolysaccharides results in increased cleavage of CASP3 protein] (PMID 39031462)
- Acetylcysteine inhibits the reaction [manganese chloride results in increased expression of CASP3 protein modified form] (PMID 28778520)
- Acetylcysteine inhibits the reaction [menadione epoxide results in increased cleavage of and results in increased activity of CASP3 protein] (PMID 21453688)
- Acetylcysteine inhibits the reaction [nickel sulfate results in increased expression of CASP3 protein] (PMID 28296042)
- Acetylcysteine inhibits the reaction [Norepinephrine results in increased activity of CASP3 protein] (PMID 15158148, 17041759)
- Acetylcysteine inhibits the reaction [Palmitic Acid results in increased expression of CASP3 mRNA] (PMID 30259999)
- Acetylcysteine inhibits the reaction [Paraquat results in increased cleavage of CASP3 protein] (PMID 25947082)
- Acetylcysteine inhibits the reaction [Pilocarpine results in increased cleavage of CASP3 protein] (PMID 22824136)
- Acetylcysteine inhibits the reaction [Potassium Dichromate results in increased activity of CASP3 protein] (PMID 18547707)
- Acetylcysteine inhibits the reaction [Propranolol results in increased cleavage of CASP3 protein] (PMID 35738838)
- Acetylcysteine inhibits the reaction [Sodium Fluoride results in increased cleavage of CASP3 protein] (PMID 30633982)
- Acetylcysteine inhibits the reaction [Streptozocin results in increased activity of CASP3 protein] (PMID 19840221)
- Acetylcysteine inhibits the reaction [tetrachlorobenzoquinone results in increased cleavage of CASP3 protein] (PMID 27484784)
- Acetylcysteine inhibits the reaction [tributyltin results in increased expression of CASP3 protein modified form] (PMID 26079211)
- Acetylcysteine inhibits the reaction [Cholesterol analog results in increased expression of CASP4 mRNA] (PMID 19477266)
- Acetylcysteine inhibits the reaction [Norepinephrine results in increased activity of CASP6 protein] (PMID 15158148)
- Acetylcysteine inhibits the reaction [2,4-Dichlorophenoxyacetic Acid results in increased cleavage of CASP7 protein] (PMID 39921193)
- Acetylcysteine inhibits the reaction [Arsenic Trioxide results in increased activity of CASP7 protein] (PMID 21145380)
- Acetylcysteine inhibits the reaction [Cadmium Chloride results in increased cleavage of CASP7 protein] (PMID 23405080)
- Acetylcysteine inhibits the reaction [[Copper co-treated with pyrrolidine dithiocarbamic acid] results in increased cleavage of CASP7 protein] (PMID 22085843)
- [Acetylcysteine co-treated with Atorvastatin] inhibits the reaction [sodium arsenite results in increased activity of CASP8 protein] (PMID 20946910)
- [Acetylcysteine co-treated with Atorvastatin] inhibits the reaction [sodium arsenite results in increased expression of CASP8 protein] (PMID 20946910)
- Acetylcysteine inhibits the reaction [25-hydroxycholesterol results in increased activity of CASP8 protein] (PMID 25845326)
- Acetylcysteine inhibits the reaction [7-ketocholesterol results in increased activity of CASP8 protein] (PMID 25845326)
- Acetylcysteine inhibits the reaction [Cholesterol analog results in increased activity of CASP8 protein] (PMID 19477266)
- Acetylcysteine inhibits the reaction [Cholesterol analog results in increased expression of CASP8 mRNA] (PMID 19477266)
- Acetylcysteine inhibits the reaction [Glucose results in increased activity of CASP8] (PMID 18791325)
- Acetylcysteine inhibits the reaction [Lipopolysaccharides results in increased cleavage of CASP8 protein] (PMID 39031462)
- Acetylcysteine inhibits the reaction [tetrachlorobenzoquinone results in increased cleavage of CASP8 protein] (PMID 27484784)
- Acetylcysteine inhibits the reaction [25-hydroxycholesterol results in increased activity of CASP9 protein] (PMID 25845326)
- Acetylcysteine inhibits the reaction [7-ketocholesterol results in increased activity of CASP9 protein] (PMID 25845326)
- Acetylcysteine inhibits the reaction [Arsenic Trioxide promotes the reaction [CASP9 protein binds to CYCS protein]] (PMID 24634002)
